exostoses;osteosarcoma
Organism: Homo sapiens
Source: CancerGeneCensus, tumour types germline

Members (2):
EXT1, EXT2